oleate biosynthesis III (cyanobacteria)

Organisms with evidence: Synechocystis sp. PCC 6803
Source: MetaCyc
The source copy stores no step order; order and directions below are inferred from shared metabolites.

Reaction steps:
1. a stearoyl-[acp] + sn-glycerol 3-phosphate => 1-stearoyl-sn-glycerol 3-phosphate + a soluble [acyl-carrier protein] (EC 2.3.1.15; RXN-16024)
   no enzyme is linked to this step in the database
2. an acyl-[acyl-carrier protein] + 1-stearoyl-sn-glycerol 3-phosphate => a 1-stearoyl 2-acyl-sn-glycerol 3-phosphate + a soluble [acyl-carrier protein] (EC 2.3.1.51; RXN-16067)
   enzyme: 1-acylglycerol-3-phosphate O-acyltransferase [Synechocystis sp. PCC 6803], encoded by sll1848 (P74498), sll1752 (P73054)
3. a 1-stearoyl 2-acyl-sn-glycerol 3-phosphate + 2 reduced ferredoxin [iron-sulfur] cluster + oxygen + 2 H+ => a 1-oleoyl 2-acyl-sn-glycerol 3-phosphate + 2 oxidized ferredoxin [iron-sulfur] cluster + 2 H2O (EC 1.14.19.28; RXN-16023)
   enzyme: sn-1 stearoyl-lipid 9-desaturase [Synechocystis sp. PCC 6803], encoded by desC (sll0541)

Genes (3): sll1848, sll1752, desC

Identifier: PWY-7587
Pathway class: Oleate Biosynthesis
Part of: superpathway of stearidonate biosynthesis (cyanobacteria)
Expected taxonomic range: Cyanobacteriota
